Candidate Homo sapiens genes, from OCR of the figure and alias matching: MC1R, MITF, TYRP1

Caption: Mechanism of melanogenesis regulated by TSA. Treatment with TSA suppressed melanin . and Tyrp2 through the downregulation of the cAMP pathway in α-MSH-treated B16F10 cells and NHEMs. α-MSH: α-melanocyte stimulating hormone, MC1R: melanocortin 1 receptor, AC: adenylyl cyclase, cAMP: cyclic adenosine monophosphate, PKA: protein kinase A, CREB: cAMP response element-binding protein, MAPK: mitogen-activated protein kinase, JNK: c-Jun-N-terminal kinase, ERK: extracellular signal-regulated kinase, MITF: microphthalmia-associated transcription factor, TRRP1: tyrosinase-related protein 1, and TYRP2: tyrosinase-related protein 1. Arrows indicate positive signal. Lines with theasinensin A indicate inhibitory signal.
Paper: Antimelanogenesis Effects of Theasinensin A. Hye Yeon Lim, et al. Int J Mol Sci. 2021 Jul;22(14):7453. PMC8305159, F5
Pathway figure: Antimelanogenesis Effects of Theasinensin A
